Curated chemical-gene interactions, Comparative Toxicogenomics Database
Organism: Mus musculus

Effects on cell and tissue processes:
- the compound results in increased apoptotic process, in Spleen, B-Lymphocytes (PMID 9058596)
- the compound results in decreased cell population proliferation, in Spleen, B-Lymphocytes (PMID 9058596)

Compound: 2-mercaptopurine (MeSH C520399)
